# RTN1 (reticulon 1)

Organism: Homo sapiens
Source: PhosphoSitePlus regulatory sites

Modified sites with a known effect (1):
- K772 acetylation: QAKIPGAkRHAE___ | function: molecular association, regulation; acetylation | process: apoptosis, induced | other binding: DNA (disrupted) | note: Inhibits histone acetylation | PMID 19668229

Protein type: Cell development/differentiation; Endoplasmic reticulum; Membrane protein, integral; Membrane protein, multi-pass
UniProt: Q16799
